hsa-miR-1265
Homo sapiens, miRTarBase

Content: experimentally tested microRNA to target interactions; genes are those of the organism named

Repressed targets with strong evidence (2):
- PICALM (phosphatidylinositol binding clathrin assembly protein): Luciferase reporter assay, Western blotting, Immunoprecipitaion (IP), qRT-PCR, In situ hybridization; PMID 31648990
- STEAP4 (STEAP4 metalloreductase): Luciferase reporter assay, Western blotting, Immunoprecipitaion (IP), qRT-PCR, In situ hybridization; PMID 31648990

Weak evidence from HITS-CLIP, PMID 19536157 (3):
- PACRGL (parkin coregulated like)
- KIAA1586 (KIAA1586)
- GADD45GIP1 (GADD45G interacting protein 1)

Weak evidence from HITS-CLIP, PMID 23313552 (3):
- GET4 (guided entry of tail-anchored proteins factor 4)
- NRIP1 (nuclear receptor interacting protein 1)
- PDE3A (phosphodiesterase 3A)

Weak evidence from HITS-CLIP, PMID 23824327 (3):
- WDPCP (WD repeat containing planar cell polarity effector)
- POLA2 (DNA polymerase alpha 2, accessory subunit)
- PLEKHG3 (pleckstrin homology and RhoGEF domain containing G3)

Weak evidence from HITS-CLIP, PMID 27418678 (1):
GLP1R

Weak evidence from PAR-CLIP, PMID 20371350 (3):
OPA3, TTLL12, TUBB2A

Weak evidence from PAR-CLIP, PMID 21572407 (9):
NDRG1, IFNAR2, TXLNG, CDKN1B, ADH4, ENOX2, CLPP, LIN52, BASP1

Weak evidence from PAR-CLIP, PMID 22012620 (2):
- MTRNR2L3 (MT-RNR2 like 3 (pseudogene))
- SULT1B1 (sulfotransferase family 1B member 1)

Weak evidence from PAR-CLIP, PMID 22100165 (5):
- ANKRD46 (ankyrin repeat domain 46)
- CUL3 (cullin 3)
- LUC7L3 (LUC7 like 3 pre-mRNA splicing factor)
- PLEKHG4B (pleckstrin homology and RhoGEF domain containing G4B)
- SLC25A43 (solute carrier family 25 member 43)

Weak evidence from PAR-CLIP, PMID 22291592 (1):
- PHKB (phosphorylase kinase regulatory subunit beta)

Weak evidence from PAR-CLIP, PMID 23446348 (7):
- SHISA9 (shisa family member 9)
- FAM241A (family with sequence similarity 241 member A)
- FYRD1 (FYRN and FYRC domains INO80 complex interactor 1)
- SRPX2 (sushi repeat containing protein X-linked 2)
- GINS4 (GINS complex subunit 4)
- RAB32 (RAB32, member RAS oncogene family)
- SP110 (SP110 nuclear body protein)

Weak evidence from PAR-CLIP, PMID 23592263 (18):
- GPR137C (G protein-coupled receptor 137C)
- CCL16 (C-C motif chemokine ligand 16)
- TAOK1 (TAO kinase 1)
- FAM217B (family with sequence similarity 217 member B)
- MIGA2 (mitoguardin 2)
- TADA2B (transcriptional adaptor 2B)
- SOD2 (superoxide dismutase 2)
- KIF5A (kinesin family member 5A)
- PPP2R5E (protein phosphatase 2 regulatory subunit B'epsilon)
- PRDX5 (peroxiredoxin 5)
- B4GALT5 (beta-1,4-galactosyltransferase 5)
- CD81 (CD81 molecule)
- SUMO2 (small ubiquitin like modifier 2)
- POTED (POTE ankyrin domain family member D)
- DNAJC10 (DnaJ heat shock protein family (Hsp40) member C10)
- FEM1A (fem-1 homolog A)
- FTSJ3 (FtsJ RNA 2'-O-methyltransferase 3)
- KLHL25 (kelch like family member 25)

Weak evidence from PAR-CLIP, PMID 24398324 (2):
- CDCA4 (cell division cycle associated 4)
- GGA3 (golgi associated, gamma adaptin ear containing, ARF binding protein 3)

Weak evidence from PAR-CLIP, PMID 26701625 (10):
LASP1, PTK7, GTF2F1, YWHAZ, DCXR, PLEKHG5, GUK1, SETD5, MLF2, BCL2L1

Weak evidence from PAR-CLIP, PMID 27292025 (5):
GRIN2B, LPP, MRAS, MTRNR2L10, NACC1
